Reaction: H(+) [side 1] + ADP [side 1] + Ala L glu L [side 1] + phosphate [side 1] = ATP [side 1] + Ala L glu L [side 2] + H2O [side 1]
Mass and charge balanced. Transport between compartments.
Compounds:
- H(+) (MNXM1; mnx:PROTON), H, charge 1, SMILES [H+]
- ADP (MNXM40333; chebi:456216), C10H12N5O10P2, charge -3, SMILES NC1=NC=NC2=C1N=CN2[C@@H]1O[C@H](COP(=O)([O-])OP(=O)([O-])[O-])[C@@H](O)[C@H]1O
- Ala L glu L (MNXM8263; biggM:ala_L_glu__L)
- phosphate (MNXM9; chebi:43474), HO4P, charge -2, SMILES [H]OP(=O)([O-])[O-]
- ATP (MNXM3; chebi:30616), C10H12N5O13P3, charge -4, SMILES NC1=NC=NC2=C1N=CN2[C@@H]1O[C@H](COP(=O)([O-])OP(=O)([O-])OP(=O)([O-])[O-])[C@@H](O)[C@H]1O
- H2O (WATER; mnx:WATER), H2O, charge 0, SMILES [H]O[H]

The same reaction in each source database:
- BiGG: ADP C10H12N5O10P2 [cytosol] + H+ [cytosol] + Phosphate [cytosol] + Ala L glu L C8H13N2O5 [cytosol] = ATP C10H12N5O13P3 [cytosol] + H2O H2O [cytosol] + Ala L glu L C8H13N2O5 [extracellular]
- ModelSEED: H2O [inside] + ATP [inside] + ala-L-glu-L [outside] = ADP [inside] + Phosphate [inside] + H+ [inside] + ala-L-glu-L [inside]

Names: Dipeptide transport via ABC system ala glu; Dipeptide transport via ABC system (ala-glu); DIPEPabc3
EC numbers: 3.A.1.5.-
Source identifiers: BiGG DIPEPabc3, ModelSEED rxn05541
MetaNetX MNXR97474
